Pathway: polypeptide chain elongation
Organism: Bartonella tribocorum (strain DSM 28219 / CCUG 45778 / CIP 105476 / IBS 506)

Class: Protein biosynthesis

Member: Elongation factor P, gene efp (BT_2402), UniProt A9IYN9
  Location: Cytoplasm
  Function: Involved in peptide bond synthesis. Stimulates efficient translation and peptide-bond synthesis on native or reconstituted 70S ribosomes in vitro. Probably functions indirectly by altering the affinity of the ribosome for aminoacyl-tRNA, thus increasing their reactivity as acceptors for peptidyl transferase.
  Evidence for the pathway: by sequence model
